One subsystem of iAB_RBC_283, a genome-scale metabolic model of Homo sapiens: 23 reactions.

Boundary reactions, cytosol, both ways: Phosphatidylcholine (homo sapiens, C18:1, C18:1); Phosphatidylcholine (homo sapiens, C18:1, C18:2); Phosphatidylcholine (homo sapiens, C18:2, C16:0); Phosphatidylcholine (homo sapiens, C18:2, C18:1); Phosphatidylethanolamine (homo sapiens, C16:0, C16:0); Phosphatidylethanolamine (homo sapiens, C16:0, C18:1); Phosphatidylethanolamine (homo sapiens, C16:0, C18:2); Phosphatidylethanolamine (homo sapiens, C18:1, C18:1); ADPribose 2'-phosphate; 2-Oxoglutarate; Band membrane protein (universal, erythrocyte -> 2.1,3,4.1); Band membrane protein (methylated, universal, erythrocyte -> 2.1,3,4.1); Formate; 1D myo Inositol 1 3 4 5 tetrakisphosphate; 1D-myo-Inositol 1,3,4-trisphosphate; 1D myo Inositol 1 4 5 trisphosphate; 1D-myo-Inositol 1,4-bisphosphate; Phosphatidylcholine (homo sapiens, C16:0, C16:0); Phosphatidylcholine (homo sapiens, C16:0, C18:1) cytosol; Phosphatidylcholine (homo sapiens, C16:0, C18:2).

Boundary reactions, cytosol, leaves the system: Phosphatidylethanolamine (homo sapiens, C18:1, C18:2); Phosphatidylethanolamine (homo sapiens, C18:2, C16:0); Phosphatidylethanolamine (homo sapiens, C18:2, C18:1).

Subsystem: Intracellular source/sink